STAT5B
Organism: Homo sapiens
Identifier: P51692
Protein name: Signal transducer and activator of transcription 5B

Regulation collected from pathway and interaction resources:
JAK2 (Tyrosine-protein kinase JAK2) activates STAT5B [HINT, HPRD, KEGG-MEDICUS, Lit-BM-17, NCI-PID, NetPath, PhosphoPoint, REACH, SIGNOR, SignaLink3, Sparser, Wang, iPTMnet; PMID 12538627, 24354892, 9047382, 9575217, 16306356, 26959975, 30847297, 33122102, 11682625, 18988627, 21071413, 23331499]
EGFR (Epidermal growth factor receptor) activates STAT5B [BEL-Large-Corpus, BioGRID, CancerCellMap, HPRD, HPRD-phos, NetPath, PhosphoPoint, PhosphoSite, SIGNOR, SPIKE, Wang, iPTMnet, phosphoELM; PMID 10558875, 11751923, 17016520, 10830280, 12411494, 10358079, 16729043]
MERTK (Tyrosine-protein kinase Mer) acts on STAT5B [PhosphoSite; PMID 11751923, 12411494, 16772534, 17822672, 17997837, 18550772, 23980167]
HCK (Tyrosine-protein kinase HCK) activates STAT5B [HPRD, PhosphoSite, REACH, RLIMS-P, Sparser, Wang, dbPTM, iPTMnet, phosphoELM; PMID 10830280, 11751923, 12411494, 17997837, 18083107]
MAPK1 (Mitogen-activated protein kinase 1) acts on STAT5B [ACSN, HPRD, PhosphoPoint; PMID 18775330, 8226933, 8388392, 9604935, 10996427]
INSR (Insulin receptor) acts on STAT5B [HINT, HPRD, InnateDB, Lit-BM-17, PhosphoPoint, REACH, RLIMS-P, Wang, iPTMnet; PMID 10830280, 12456798, 9122188, 9428692]
SRC (Proto-oncogene tyrosine-protein kinase Src) activates STAT5B [BEL-Large-Corpus, HPRD, HPRD-phos, PhosphoPoint, PhosphoSite, REACH, RLIMS-P, SIGNOR, Wang, iPTMnet, phosphoELM; PMID 12621061, 12429742, 17997837, 19438593]
TYK2 (Non-receptor tyrosine-protein kinase TYK2) activates STAT5B [InnateDB, PhosphoPoint, PhosphoSite, Wang; PMID 9872990, 10830280, 11751923, 12411494]
ABL1 (Tyrosine-protein kinase ABL1) activates STAT5B [SPIKE, Sparser, Wang; PMID 31503360, 20841568, 8940193]
JAK1 (Tyrosine-protein kinase JAK1) activates STAT5B [KEGG-MEDICUS, Lit-BM-17, SPIKE, Wang; PMID 9047382, 10781830, 16741510]
JAK3 (Tyrosine-protein kinase JAK3) activates STAT5B [KEGG-MEDICUS, TCRcuration, Wang; PMID 11406370, 12495636, 23109003]
PTPN2 (Tyrosine-protein phosphatase non-receptor type 2) inhibits STAT5B [DEPOD, HPRD, NCI-PID, SIGNOR, Wang; PMID 11773439, 15588985, 12359225]
IL7R (Interleukin-7 receptor subunit alpha) activates STAT5B [HPRD, NetPath, Wang; PMID 7719938, 20974963]
KIT (Mast/stem cell growth factor receptor Kit) activates STAT5B [CancerCellMap, Cui2007, HINT, HPRD, InnateDB, NetPath, PhosphoPoint, SPIKE, Wang; PMID 10358045, 17554063]
PDGFRA (Platelet-derived growth factor receptor alpha) acts on STAT5B [ACSN, HPRD, PhosphoPoint; PMID 17496910, 9484840]
PDGFRB (Platelet-derived growth factor receptor beta) acts on STAT5B [ACSN, HPRD, PhosphoPoint, Wang; PMID 17496910, 9484840]
PTK6 (Protein-tyrosine kinase 6) activates STAT5B [HPRD, InnateDB, PhosphoSite, REACH, RLIMS-P, SIGNOR, Sparser, Wang, iPTMnet, phosphoELM; PMID 17997837, 33391524]
PTPN1 (Tyrosine-protein phosphatase non-receptor type 1) inhibits STAT5B [DEPOD, DOMINO, HPRD, InnateDB, NCI-PID, SIGNOR, SPIKE, Wang; PMID 10993888, 12237455]
PTPN6 (Tyrosine-protein phosphatase non-receptor type 6) inhibits STAT5B [HPRD, SPIKE, Wang; PMID 9211920, 12220225]
BCR (Breakpoint cluster region protein) activates STAT5B [Sparser, Wang; PMID 31503360]
CSF2RB (Cytokine receptor common subunit beta) activates STAT5B [SPIKE, Wang; PMID 10438956]
CXCR4 (C-X-C chemokine receptor type 4) activates STAT5B [HPRD, Wang; PMID 10506573]
EPHA4 (Ephrin type-A receptor 4) activates STAT5B [SIGNOR; PMID 28686668]
ERBB4 (Receptor tyrosine-protein kinase erbB-4) activates STAT5B [HPRD, PhosphoPoint, SPIKE, Wang; PMID 16729043]
GH1 (Somatotropin) activates STAT5B [REACH, Sparser, Wang; PMID 24489959]
IL2RA (Interleukin-2 receptor subunit alpha) activates STAT5B [HPRD, Wang; PMID 10602027]
LCK (Tyrosine-protein kinase Lck) activates STAT5B [SIGNOR, Wang; PMID 16446405]
NCOA1 (Nuclear receptor coactivator 1) activates STAT5B [SIGNOR; PMID 12954634]
PDGFD (Platelet-derived growth factor D) activates STAT5B [ACSN, Wang; PMID 17496910]
PIM3 (Serine/threonine-protein kinase pim-3) acts on STAT5B [PhosphoSite; PMID 12901872]
PTK2B (Protein-tyrosine kinase 2-beta) activates STAT5B [NCI-PID, Wang; PMID 15105428]
PTPN11 (Tyrosine-protein phosphatase non-receptor type 11) inhibits STAT5B [DEPOD, HPRD, SPIKE, Wang; PMID 10617656]
TEK (Angiopoietin-1 receptor) acts on STAT5B [HPRD, PhosphoPoint; PMID 14726409]
Signalling regulators without a cited paper, each acts on STAT5B: AXL, PIM1, PIM2 [PhosphoSite]
Signalling regulators without a cited paper, each activates STAT5B: BTK [PhosphoNetworks, Wang]; CXCL12, EPO, FGA, FGF1, FGF17, FGF18, FGF2, FGF23, FGF4, FGF9, FGFR3, IL10RA, IL2, IL22, IL22RA1, IL2RG, IL3, IL3RA, IL4, IL4R, IL5, IL5RA, LYN, MPL, NRG1, PDGFB, PRKCA, PRKCB, SYK, THPO [Wang]; FLT3 [KEGG-MEDICUS, Wang]; GAB2 [Cui2007, Wang]; JAK1+JAK3 [KEGG-MEDICUS]
Signalling regulators without a cited paper, each inhibits STAT5B: CISH, PIAS1, PIAS2, PIAS3, PIAS4, SOCS1, SOCS3 [Wang]
CEBPA (CCAAT/enhancer-binding protein alpha) induces transcription of STAT5B [ExTRI, NTNU.Curated, PAZAR, DoRothEA confidence D; PMID 21542777]
FOXP3 (Forkhead box protein P3) regulates transcription of STAT5B [HTRIdb; PMID 20554955]
PPARA (Peroxisome proliferator-activated receptor alpha) induces transcription of STAT5B [ExTRI, NTNU.Curated; PMID 21542777]
ZNF382 (Zinc finger protein 382) represses transcription of STAT5B [TRRUST, DoRothEA confidence D; PMID 20682794]
hsa-miR-134-5p targets the mRNA of STAT5B [miRTarBase; PMID 24440911]
hsa-miR-150 targets the mRNA of STAT5B [miRTarBase; PMID 27447965]
hsa-miR-5094 targets the mRNA of STAT5B [miRTarBase; PMID 32127949]
Small molecules without a cited paper, each acts on STAT5B: 3062316 [CancerDrugsDB]
Phosphorylation at Tyr679 by SRC [BEL-Large-Corpus, HPRD, KEA, SIGNOR, phosphoELM; PMID 12621061]
Dephosphorylation at Tyr699 by PTPN1 [SIGNOR; PMID 10993888]; PTPN11 [DEPOD; PMID 10617656]
Phosphorylation at Tyr699 by HCK [HPRD, KEA, PhosphoSite, REACH, RLIMS-P, Sparser, dbPTM, phosphoELM; PMID 10830280, 11751923, 12411494, 17997837, 18083107]; SRC [BEL-Large-Corpus, HPRD, PhosphoSite, REACH, RLIMS-P, phosphoELM; PMID 12429742, 12621061, 17997837, 19438593]; EGFR [HPRD, KEA, PhosphoSite, SIGNOR, phosphoELM; PMID 11751923, 17016520, 10830280, 12411494]; TYK2 [KEA; PMID 10830280, 11751923, 12411494]; PTK6 [HPRD, PhosphoSite, REACH, RLIMS-P, SIGNOR, Sparser, phosphoELM; PMID 17997837, 33391524]; PTPN1 [NCI-PID, SIGNOR; PMID 10993888]; MERTK [PhosphoSite]; AXL [PhosphoSite]
Phosphorylation at Tyr725 by EGFR [BEL-Large-Corpus, HPRD, KEA, PhosphoSite, SIGNOR, phosphoELM; PMID 11751923]
Phosphorylation at Ser731 by PIM2 [PhosphoSite]; PIM3 [PhosphoSite]; PIM1 [PhosphoSite]
Phosphorylation at Tyr740 by EGFR [BEL-Large-Corpus, HPRD, KEA, PhosphoSite, SIGNOR, phosphoELM; PMID 11751923]
Phosphorylation at Tyr743 by EGFR [HPRD, KEA, PhosphoSite, SIGNOR, phosphoELM; PMID 11751923]
Binding partners, no direction known: CD247 [HPRD, NetPath, SPIKE, Wang; PMID 9880255, 8761298]; CPAP [HPRD, SPIKE; PMID 12198240, 16713569]; CREBBP [SPIKE, Wang; PMID 17145710]; CRK [HPRD, NetPath; PMID 10720694, 11097834, 9845531]; CRKL [HINT, HPRD, InnateDB, NetPath, Wang; PMID 10720694, 11097834, 9845531, 9872990, 10926930]; EP300 [HINT, HPRD, Wang; PMID 14726487, 9989503]; EPOR [HINT, HPRD, Wang; PMID 15644415, 8977232]; ETS1 [HPRD, NetPath, SPIKE; PMID 10815800]; ETS2 [HPRD, NetPath, SPIKE; PMID 10815800]; GHR [BioGRID, HPRD, Lit-BM-17, Wang; PMID 8923468, 25241761]; IL2RB [HINT, HPRD, NetPath, SPIKE, Wang; PMID 10602027, 21516110, 8631883]; ITGB4 [Cui2007, Wang]; KRT18 [Cui2007, Wang]; MRPS6 [HINT, HuRI, IntAct; PMID 33961781, 32296183]; NMI [HPRD, IntAct, Lit-BM-17, NetPath, SPIKE, Wang; PMID 9989503, 17085014, 17145710]; NR3C1 [HPRD, NetPath; PMID 11158330, 8878484, 9528750, 11435608]; POU2F1 [HPRD, InnateDB; PMID 14645506]; PPP2CA [HPRD, NetPath; PMID 11440634]; RARA [HPRD, SPIKE; PMID 11929748, 16713569]; STAP2 [DOMINO, HPRD, SPIKE; PMID 15611091]; STAT1 [CancerCellMap, Cui2007, HPRD, InnateDB, NetPath, SPIKE, Wang; PMID 10358045]; STAT3 [CancerCellMap, Cui2007, HPRD, InnateDB, NetPath, SPIKE, Wang; PMID 10558875, 9398404]; STAT5A [CancerCellMap, Cui2007, HINT, HPRD, InnateDB, NetPath, SPIKE, Wang; PMID 10358045, 33961781, 9398404, 9528750, 10926930, 8702919]; STAT5B [HINT, HPRD, InnateDB, IntAct, NetPath; PMID 12089361, 14704793, 22729867, 31175292, 9428692, 10358045, 10926930, 11440634, 15677474, 9398404]

Intercellular roles and location: intracellular
NetPath pathways: Advanced glycation end-products (AGE/RAGE); Brain-derived neurotrophic factor (BDNF); Epidermal growth factor receptor (EGFR); Interleukin-2 (IL-2); Interleukin-3 (IL-3); Interleukin-4 (IL-4); Interleukin-5 (IL-5); Interleukin-6 (IL-6); Interleukin-7 (IL-7); Interleukin-9 (IL-9); Kit Receptor; Leptin; Oncostatin-M (OSM); Prolactin; T Cell Receptor (TCR); Thymic stromal lymphopoietin (TSLP)
SignaLink pathways: Innate immune pathways; JAK/STAT; Nuclear hormone receptor; T-cell receptor